MNXR142692: SA biomass 4 without ions

Reaction: 20000 ADP + 20000 phosphate = BIOMASS + 4.01 GMP + 2.2 CMP + 2.39 UMP + 6.6 L-alanine + 1.22 N-acetyl-alpha-D-glucosamine 1-phosphate + 0.38 N-acetyl-D-glucosamine + 5.21 L-leucine + 1.78 UDP-N-acetyl-alpha-D-muramate + 1.45 L-histidine + 4.48 L-asparagine + 2.12 L-proline + 5.3 Glucosyl Phosphoglycerol (SA) + 0.23 D-Glucosamine 1-phosphate + 0.38 D-glucose + 5.45 L-lysine + 4.48 L-aspartate + 2.54 L-threonine + 4.12 L-valine + 0.73 dTMP + 0.53 dCMP + 3.51 glycine + 0.01 Phosphatidylalanine SA2 + 0.01 Phosphatidylglycine SA2 + 0.01 Phosphatidylleucine SA2 + 0.15 Phosphatidyllysine SA2 + 8.72 L-glutamine + 20000 ATP + 0.76 dAMP + 2.86 Minor teichoic acid (acetylgalactosamine glucose phosphate, n=30) + 1.27 (2S,6S)-2,6-diaminopimelate + 3.11 AMP + 4.06 L-isoleucine + 0.6 dGMP + 2.6 L-serine + 0.79 L-cysteine + 1.94 L-methionine + 3.88 L-arginine + 9.68 L-glutamate + 1.27 L-tryptophan + 3.33 L-phenylalanine + 2.3 L-tyrosine + 0.42 1,2-Daicylglycerol (Saureus) + 2.31 Phosphatidylglycerol (Saureus) + 2.51 Cardiolipin (Saureus) + 0.012068 Diglucosyl-diacylglycerol (SA) 2 + 0.89 Phosphatidylethanolamine (Saureus) + 0.01 SA Free Fatty Acids + 20000 H2O
Not balanced or not checked.

The same reaction in each source database:
- BiGG BIOMASS_SA_4a (SA biomass 4 without ions): 20000 ADP C10H12N5O10P2 + 20000 H+ + 20000 Phosphate = BIOMASS + 1.27 LL-2,6-Diaminoheptanedioate + 0.38 N-Acetyl-D-glucosamine + 1.22 N-Acetyl-D-glucosamine 1-phosphate + 6.6 L-Alanine + 3.11 AMP C10H12N5O7P + 3.88 L-Arginine + 4.48 L-Asparagine + 4.48 L-Aspartate + 20000 ATP C10H12N5O13P3 + 2.2 CMP C9H12N3O8P + 0.79 L-Cysteine + 0.76 DAMP C10H12N5O6P + 0.53 DCMP C9H12N3O7P + 0.6 DGMP C10H12N5O7P + 0.73 DTMP C10H13N2O8P + 0.23 D-Glucosamine 1-phosphate + 0.38 D-Glucose + 8.72 L-Glutamine + 9.68 L-Glutamate + 3.51 Glycine + 4.01 GMP C10H12N5O8P + 20000 H2O H2O + 1.45 L-Histidine + 4.06 L-Isoleucine + 5.21 L-Leucine + 5.45 L-Lysine + 1.94 L-Methionine + 3.33 L-Phenylalanine + 2.12 L-Proline + 2.6 L-Serine + 2.54 L-Threonine + 1.27 L-Tryptophan + 2.3 L-Tyrosine + 1.78 UDP-N-acetylmuramate + 2.39 UMP C9H11N2O9P + 4.12 L-Valine + 0.42 1,2-Daicylglycerol (Saureus) + 0.01 SA Free Fatty Acids + 2.51 Cardiolipin (Saureus) + 0.012068 Diglucosyl-diacylglycerol (SA) 2 + 5.3 Glucosyl Phosphoglycerol (SA) + 0.01 Phosphatidylalanine SA2 + 0.89 Phosphatidylethanolamine (Saureus) + 2.31 Phosphatidylglycerol (Saureus) + 0.01 Phosphatidylglycine SA2 + 0.01 Phosphatidylleucine SA2 + 0.15 Phosphatidyllysine SA2 + 2.86 Minor teichoic acid (acetylgalactosamine glucose phosphate, n=30)
